MNXR161609: Phospholipid: diacylglycerol acyltransferase (14:0/20:5(5Z,8Z,11Z,14Z,17Z)/20:4(5Z,8Z,11Z,14Z))

Reaction: 1,2-Diacyl-sn-glycerol(14:0/20:5(5Z,8Z,11Z,14Z,17Z)) (MNXM1091508) + Phosphatidylethanolamine(20:5(5Z,8Z,11Z,14Z,17Z)/20:4(5Z,8Z,11Z,14Z)) (MNXM1093907) = 1-20:5(5Z,8Z,11Z,14Z,17Z)-2-lysophosphatidylethanolamine (MNXM1091657) + Triacylglycerol (14:0/20:5(5Z,8Z,11Z,14Z,17Z)/20:4(5Z,8Z,11Z,14Z)) (MNXM1094168)
Not balanced or not checked.

The same reaction in each source database:
- BiGG PLDAGAT_MYRS_EPA_ARA_PE_15_c (Phospholipid: diacylglycerol acyltransferase (14:0/20:5(5Z,8Z,11Z,14Z,17Z)/20:4(5Z,8Z,11Z,14Z))): 1-20:5(5Z,8Z,11Z,14Z,17Z)-2-lysophosphatidylethanolamine + Triacylglycerol (14:0/20:5(5Z,8Z,11Z,14Z,17Z)/20:4(5Z,8Z,11Z,14Z)) = 1,2-Diacyl-sn-glycerol(14:0/20:5(5Z,8Z,11Z,14Z,17Z)) + Phosphatidylethanolamine(20:5(5Z,8Z,11Z,14Z,17Z)/20:4(5Z,8Z,11Z,14Z))
